SynGO synapse annotation of Snap29
GO-CAM causal activity model. Organism: Rattus norvegicus.
Rationale: SNAP-29 was found in highly purified synaptic vesicle preparations.. Experimental description: M&M: SVs were purified from rat brain
Gene products: Snap29

Annotated activities:
1. activity of Snap29 [cell fractionation, cell-free assay, immunodetection assay, mass spectrometry: PMID 17110340]
   occurs in: extrinsic component of synaptic vesicle membrane [PMID 17110340]